3-(5'-Methylthio)pentylmalate (cpd17413) in ModelSEED biochemistry

formula C10H16O5S, charge -2; SMILES CSCCCCCC(C(=O)[O-])C(O)C(=O)[O-]; InChIKey YBISUHXEJDGADQ-UHFFFAOYSA-L

Synonyms: 3-(5'-Methylthio)pentylmalic acid; 3-(5'-methylthio)pentylmalic acid; 3-[(5'-methylsulfanyl)pentyl]malate; 3-[(5'-methylthio)pentyl]malate; 3-[(5'-methylthio)pentyl]malic acid

KEGG C17223; MetaCyc CPDQT-38

Formed in:
- 2-(5'-Methylthio)pentylmalate <=> 3-(5'-Methylthio)pentylmalate (rxn14278, EC 5.4.4.-)
- H2O + 2-[(2'-methylsulfanyl)pentyl]maleate <=> 3-(5'-Methylthio)pentylmalate (rxn40894)
Consumed in:
- 3-(5'-Methylthio)pentylmalate => CO2 + H+ + 8-Methylthio-2-octanoic acid (rxn14122, EC 1.1.1.-)
- NAD + 3-(5'-Methylthio)pentylmalate <=> NADH + H+ + 3-carboxy-8-(methylsulfanyl)-2-oxooctanoate (rxn41999)
- NAD + 3-(5'-Methylthio)pentylmalate <=> NADH + CO2 + 8-Methylthio-2-octanoic acid (rxn43253)